Isopentenyl diphosphate biosynthesis via DXP pathway in Bordetella avium (strain 197N)

Class: Isoprenoid biosynthesis

Sub-pathway: isopentenyl diphosphate from 1-deoxy-D-xylulose 5-phosphate
Step 1 of 6: 1-deoxy-D-xylulose 5-phosphate reductoisomerase, gene dxr (BAV1740), UniProt Q2L155, EC 1.1.1.267
  1-deoxy-D-xylulose 5-phosphate + NADPH + H(+) => 2-C-methyl-D-erythritol 4-phosphate + NADP(+) [RHEA:13717]
  Cofactors: Mg(2+), Mn(2+)
  Function: Catalyzes the NADPH-dependent rearrangement and reduction of 1-deoxy-D-xylulose-5-phosphate (DXP) to 2-C-methyl-D-erythritol 4-phosphate (MEP).
  Evidence for the pathway: by sequence model
Step 4 of 6: 2-C-methyl-D-erythritol 2,4-cyclodiphosphate synthase, gene ispF (BAV1059), UniProt Q2KUX6, EC 4.6.1.12
  4-CDP-2-C-methyl-D-erythritol 2-phosphate = 2-C-methyl-D-erythritol 2,4-cyclic diphosphate + CMP [RHEA:23864]
  Cofactors: a divalent metal cation
  Evidence for the pathway: by sequence model
